Moroxydine (INN)
KEGG drug D07250

[Properties]
  Formula: C6H13N5O
  Exact mass: 171.1120
  Mol weight: 171.20

[Efficacy]
  Antiviral

[Classification]
  Anatomical Therapeutic Chemical (ATC) classification > J ANTIINFECTIVES FOR SYSTEMIC USE > J05 ANTIVIRALS FOR SYSTEMIC USE > J05A DIRECT ACTING ANTIVIRALS > J05AX Other antivirals > J05AX01 Moroxydine

[Comment]
  Biguanide
  ATC code: J05AX01

[Cross-references]
  CAS: 3731-59-7
  PubChem: 51091588
  LigandBox: D07250
  J-GLOBAL: J9.583D
